2-phenyl-2-(1-piperidinyl)propane
Homo sapiens, Comparative Toxicogenomics Database, MeSH C412835

2-phenyl-2-(1-piperidinyl)propane results in decreased activity of protein:
- CYP2B6 (PMID 15155557)
